Possible Homo sapiens genes, matched automatically to the figure's text: XPO1, HDAC7, CTNNB1, RB1, TP53, MYC, SOX2

Caption: Mechanistic basis of XPO1 dependency. (A) XPO1 inhibitor counteracts PARP1 inhibitor-mediated alterations in FOXO3a nuclear localization. (B) XPO1 inhibitor suppresses chemotherapy-triggered activation of the Akt signaling pathway. (C) XPO1 inhibitor reverses SOX2 elevation-induced neuroendocrine transition. (D) XPO1 inhibitor mitigates HDAC7-driven malignant biological behaviors in the novel SCLC subtype by modulating MYC nuclear export. FOXO3a, forkhead box O3a; HDAC7, histone deacetylase 7; LEF1, lymphoid enhancer-binding factor 1; PARP, poly-ADP-ribose polymerase; RanGDP, Ran guanosine diphosphate; RanGTP, Ran guanosine triphosphate; RB1, retinoblastoma 1; TCF, T-cell factor; XPO1, exportin 1
Paper: XPO1 as a key regulator in small cell lung cancer: mechanisms, biomarkers, and therapeutic implications. Tingting Qin, et al. Cancer Biol Med. 2025 Jun 15;22(6). PMC12240186, F1
Pathway figure: Mechanistic basis of XPO1 dependency
